Enzyme: 3-alpha-mycarosylerythronolide B desosaminyl transferase
EC 2.4.1.278
Class: Transferases > Glycosyltransferases > Hexosyltransferases
Systematic name: dTDP-3-dimethylamino-3,4,6-trideoxy-alpha-D-glucopyranose:3-alpha-mycarosylerythronolide B 3-dimethylamino-3,4,6-trideoxy-beta-D-glucosyltransferase
Also called: EryCIII; dTDP-3-dimethylamino-4,6-dideoxy-alpha-D-glucopyranose:3-alpha-mycarosylerythronolide B 3-dimethylamino-4,6-dideoxy-alpha-D-glucosyltransferase

[Reaction]
* dTDP-D-desosamine + 3-alpha-L-mycarosylerythronolide B = dTDP + erythromycin D

[Reactions in KEGG]
* dTDP-D-desosamine + 3-O-alpha-Mycarosylerythronolide B <=> Erythromycin D + dTDP (R05531)

[Substrates]
* dTDP-D-desosamine; 3-alpha-L-mycarosylerythronolide B

[Products]
* dTDP; erythromycin D

[Pathways]
* Biosynthesis of 12-, 14- and 16-membered macrolides (map00522)
* Metabolic pathways (map01100)
* Biosynthesis of secondary metabolites (map01110)

[Comment]
* The enzyme is involved in erythromycin biosynthesis.

[Orthologs]
* 3-alpha-mycarosylerythronolide B desosaminyl transferase (eryCIII, K14368)

[History]
* EC 2.4.1.278 created 2012, modified 2014

[References]
* Yuan Y et al. In vitro reconstitution of EryCIII activity for the preparation of unnatural macrolides. J Am Chem Soc 127:14128-9 (2005) PMID:16218575
* Lee HY et al. Reconstitution and characterization of a new desosaminyl transferase, EryCIII, from the erythromycin biosynthetic pathway. J Am Chem Soc 126:9924-5 (2004) PMID:15303858
* Moncrieffe MC et al. Structure of the glycosyltransferase EryCIII in complex with its activating P450 homologue EryCII. J Mol Biol 415:92-101 (2012) PMID:22056329
